Pathway figure: ROS accumulation induced by fungicidal drugs
Paper: Fungal persister cells: The basis for recalcitrant infections?. Jurgen Wuyts, et al. PLoS Pathog. 2018 Oct;14(10):e1007301. PMC6193731, F3
Candidate Homo sapiens genes, from OCR of the figure and alias matching: SOD3, SOD1, CNA1, CA1, CMA1

Caption: Fungicidal drugs induce ROS accumulation in the mitochondria, and persister cells appear to use several mechanisms to cope with the high amount of ROS. (A) Miconazole-induced ROS in the mitochondria is detoxified by the overexpression of several SODs. (B) AmB treatment results in ROS accumulation. This leads to calcium accumulation and activation of the calcineurin pathway, thereby increasing expression of CaCMA1 via Crz1. CaCMA1 expression results in decreased expression of TPS1 and TPS2 and concomitantly results in apoptosis. In order to survive the apoptotic response induced by ROS, persister cells need to break the apoptotic feedback loop. They do so by up-regulation of stress response proteins (indicated in green). First, up-regulation of Hsp21 in persister cells may result in an increased glycogen content that protects the cells from the oxidative stress. Second, Hsp90 is also up-regulated in persister cells. Paradoxically, Hsp90 also activates the apoptotic pathway by activation of the calcineurin pathway, and concomitantly inhibits Ras1-cAMP-PKA signaling, decreasing the apoptotic response. Therefore, depending on the conditions, Hsp90 may determine the cellular fate of biofilm cells under stringent oxidative stress conditions and may direct the cells to apoptosis or the persister cell state. Dashed bold lines: likely to occur in persister cells; bold lines: proven in persister cells; all other lines: proven to occur in cells undergoing apoptosis. AmB, Amphotericin B; Crz1, calcineurin responsive zinc finger 1; Hsp21, heat shock protein 21; PKA, protein kinase A; Ras1, rat sarcoma; ROS, reactive oxygen species; SOD, superoxide dismutase; Tps1, trehalose-6-phosphate synthase.
